Pathway: AMP biosynthesis via de novo pathway
Organism: Burkholderia pseudomallei (strain 1106a)

Class: Purine metabolism

Sub-pathway: AMP from IMP
Step 1 of 2: Adenylosuccinate synthetase, gene purA (BURPS1106A_2216), UniProt A3NVV9, EC 6.3.4.4
  IMP + L-aspartate + GTP = N(6)-(1,2-dicarboxyethyl)-AMP + GDP + phosphate + 2 H(+) [RHEA:15753]
  Cofactors: Mg(2+)
  Location: Cytoplasm
  Function: Plays an important role in the de novo pathway of purine nucleotide biosynthesis. Catalyzes the first committed step in the biosynthesis of AMP from IMP.
  Evidence for the pathway: by sequence model
